alpha-L-Rhamnose
KEGG compound C02476
Also called: alpha-6-Deoxy-L-mannose; alpha-L-Mannomethylose; alpha-L-Rhamnopyranose

Properties:
* Formula: C6H12O5
* Exact mass: 164.0685
* Mol weight: 164.16

Reactions:
* alpha-L-Rhamnose <=> beta-L-Rhamnose (R10819, EC 5.1.3.32)

Cross-references:
* CAS: 6014-42-2
* PubChem: 5491
* ChEBI: 27907
* KNApSAcK: C00001129
* PDB-CCD: RAM[PDBj]
* J-GLOBAL: J510.098D
